IMMP2L (IMP2 inner mitochondrial membrane peptidase-like (S. cerevisiae))
Signalling relations curated in SPIKE. Organism: Homo sapiens.

Upstream: MYC activates (+) IMMP2L by transcription regulation. MYC putative target genes [Zeller 2006, PMID 17093053]